Text mining of the figure suggests these Homo sapiens genes: EPHA5, STAT3, CCND1, TIMP1, MYC

Caption: EPHA5 promotes cell proliferation and inhibits apoptosis in Follicular Thyroid Cancer via the STAT3 signaling pathway
Paper: EPHA5 promotes cell proliferation and inhibits apoptosis in Follicular Thyroid Cancer via the STAT3 signaling pathway. Guorong Wang, et al. Oncogenesis. 2025 Dec;14(1). PMC12015243, F6
Pathway figure: EPHA5 promotes cell proliferation and inhibits apoptosis in Follicular Thyroid Cancer via the STAT3 signaling pathway
